Organism: Listeria monocytogenes serovar 1/2a (strain ATCC BAA-679 / EGD-e)

Member: Elongation factor P, gene efp (lmo1355), UniProt P64032
  Location: Cytoplasm
  Function: Involved in peptide bond synthesis. Stimulates efficient translation and peptide-bond synthesis on native or reconstituted 70S ribosomes in vitro. Probably functions indirectly by altering the affinity of the ribosome for aminoacyl-tRNA, thus increasing their reactivity as acceptors for peptidyl transferase.
  Evidence for the pathway: by sequence model

Pathway: polypeptide chain elongation (protein biosynthesis) in Listeria monocytogenes serovar 1/2a (strain ATCC BAA-679 / EGD-e).
